Graves Disease
Organism: Homo sapiens
Source: DisGeNet, disease

Members (9):
ARID5B, B3GNT2, CTLA4, FCRL3, GC, IFIH1, PTPN22, RNASET2, TSHR